Target: LSM3
Organism: Homo sapiens
Identifier: P62310
Protein name: U6 snRNA-associated Sm-like protein LSm3

Regulation collected from pathway and interaction resources:
1. Signalling regulators without a cited paper, each acts on LSM3: TRIM24 [PhosphoPoint]
2. Signalling regulators without a cited paper, each activates LSM3: XRN1 [Wang]
3. Binding partners, no direction known: CEP95 [HINT, HPRD, SPIKE; PMID 33961781, 15231747, 17145710]; CLNS1A [HINT, HuRI, IntAct; PMID 33961781, 22365833, 25416956, 32296183]; EEF1A1 [HPRD, SPIKE; PMID 16169070]; GDF9 [HPRD, SPIKE; PMID 16169070]; KEAP1 [HuRI, IntAct; PMID 25416956, 32296183]; LSM1 [HINT, HPRD, HuRI, IntAct, SPIKE, Wang; PMID 11920408, 19628699, 26871637, 33961781, 15231747, 25416956, 32296183, 16189514]; LSM10 [HINT, HPRD, IntAct, SPIKE; PMID 33961781, 15231747, 16189514, 19060904]; LSM2 [HINT, HPRD, HuRI, IntAct, Lit-BM-17, SPIKE, Wang; PMID 11920408, 19628699, 26912367, 28781166, 29997244, 30315277, 30975767, 31467278, 33243851, 33961781, 37398436, 38658629, 38778104, 14667819, 15231747, 16169070, 16189514, 21516116, 22365833, 25416956, 27107012, 32296183, 32814053]; LSM4 [SPIKE, Wang; PMID 16189514]; LSM5 [HINT, HPRD, HuRI, IntAct, SPIKE, Wang; PMID 33961781, 11920408, 15231747, 32296183, 16189514]; LSM6 [HINT, HPRD, HuRI, IntAct, SPIKE, Wang; PMID 11920408, 26912367, 28781166, 30315277, 30975767, 33243851, 33961781, 38658629, 38778104, 15231747, 25416956, 32296183, 16189514]; LSM7 [HINT, HPRD, HuRI, IntAct, Lit-BM-17, SPIKE; PMID 11920408, 33961781, 15231747, 22365833, 32296183, 17145710]; LSM8 [HINT, IntAct, Lit-BM-17; PMID 11920408, 30975767, 33961781, 38778104, 15231747, 21988832, 22365833]; NAA38 [HPRD, SPIKE; PMID 11920408, 17145710]; SMN1 [HPRD, SPIKE; PMID 10851237, 16189514]; SNRPD3 [HPRD, HuRI, IntAct, Lit-BM-17, SPIKE; PMID 15231747, 22365833, 32296183, 17145710]; SNRPE [HINT, HPRD, SPIKE; PMID 33961781, 15231747, 16189514]; SNRPF [HINT, HuRI, IntAct; PMID 35271311, 32296183]; TCL1A [HuRI, IntAct; PMID 25416956, 32296183]; TFIP11 [HINT, IntAct; PMID 33961781, 27107012]; UTP14A [HPRD, SPIKE; PMID 16169070]; XPC [HPRD, SPIKE; PMID 15231747, 17145710]; XRN2 [HPRD, SPIKE; PMID 15231747, 16189514]

Intercellular roles and location: intracellular